# Phosphatidylinositol-4-phosphate 3-kinase family
Organism: Homo sapiens
Source: scConnect, family

Members (3):
PIK3C2A, PIK3C2B, PIK3C2G